EC 3.3.2.15: trans-2,3-dihydro-3-hydroxyanthranilic acid synthase (BRENDA)
Reaction: (2S)-2-amino-4-deoxychorismate + H2O = (5S,6S)-6-amino-5-hydroxycyclohexa-1,3-diene-1-carboxylate + pyruvate
Class: Hydrolases > Acting on ether bonds > Ether hydrolases
Synonyms: isochorismatase, PhzD
MetaCyc pathways: diazepinomicin biosynthesis; phenazine-1-carboxylate biosynthesis
BRENDA pathways: enterobactin biosynthesis

Protein in Pseudomonas aeruginosa: phzD1 (Q7DC80) [Parsons 2003]; G3XCK9 [Mavrodi 2001]
Reaction and mechanism in Pseudomonas aeruginosa: (5S,6S)-6-amino-5-[(1-carboxyethenyl)oxy]cyclohexa-1,3-diene-1-carboxylate + H2O = (5S,6S)-6-amino-5-hydroxycyclohexa-1,3-diene-1-carboxylic acid + pyruvate (mechanism in which the carboxylate acts as a general acid to protonate the substrate, yielding a carbocation/oxocarbonium ion that is then rapidly hydrated to form a hemiketal intermediate, which then decomposes spontaneously to products) [Parsons 2003]
Natural substrates and products in Pseudomonas aeruginosa: (5S,6S)-6-amino-5-[(1-carboxyethenyl)oxy]cyclohexa-1,3-diene-1-carboxylate + H2O -> (5S,6S)-6-amino-5-hydroxycyclohexa-1,3-diene-1-carboxylic acid + pyruvate (i.e. 2-amino-2-deoxy-isochorismate. The enzyme is involved in phenazine biosynthesis; product: i.e. trans-2,3-dihydro-3-hydroxyanthranilate) [Parsons 2003]
Substrates and products in Pseudomonas aeruginosa: (5S,6S)-6-amino-5-[(1-carboxyethenyl)oxy]cyclohexa-1,3-diene-1-carboxylate + H2O -> (5S,6S)-6-amino-5-hydroxycyclohexa-1,3-diene-1-carboxylic acid + pyruvate (i.e. 2-amino-2-deoxy-isochorismate. Slightly more efficiently hydrolyzed than isochorismate. Hydrolysis of the vinyl ether functional group. Slightly more efficiently than it hydrolyzes isochorismate; product: i.e. trans-2,3-dihydro-3-hydroxyanthranilate) [Parsons 2003]; chorismate + H2O -> ? [Parsons 2003]; isochorismate + H2O -> 2,3-dihydroxy-2,3-dihydrobenzoate + pyruvate (hydrolyzed slightly less efficiently than (5S,6S)-6-amino-5-[(1-carboxyethenyl)oxy]cyclohexa-1,3-diene-1-carboxylate (i.e. 2-amino-2-deoxy-isochorismate)) [Parsons 2003]; 4-amino-4-deoxychorismate is barely hydrolyzed [Parsons 2003]
KM in Pseudomonas aeruginosa: 0.004 mM for isochorismate (pH 6.5) [Parsons 2003]; 0.068 mM for (5S,6S)-6-amino-5-[(1-carboxyethenyl)oxy]cyclohexa-1,3-diene-1-carboxylate (i.e. 2-amino-2-deoxy-isochorismate, pH 6.5) [Parsons 2003]; 0.983 mM for chorismate (pH 6.5) [Parsons 2003]
kcat in Pseudomonas aeruginosa: 0.2 s-1 for isochorismate (pH 6.5) [Parsons 2003]; 1.2 s-1 for chorismate (pH 6.5) [Parsons 2003]; 7.3 s-1 for (5S,6S)-6-amino-5-[(1-carboxyethenyl)oxy]cyclohexa-1,3-diene-1-carboxylate (i.e. 2-amino-2-deoxy-isochorismate, pH 6.5) [Parsons 2003]
kcat/KM in Pseudomonas aeruginosa: 1.2 mM-1 s-1 for chorismate (pH 6.5) [Parsons 2003]; 50 mM-1 s-1 for isochorismate (pH 6.5) [Parsons 2003]; 107 mM-1 s-1 for (5S,6S)-6-amino-5-[(1-carboxyethenyl)oxy]cyclohexa-1,3-diene-1-carboxylate (i.e. 2-amino-2-deoxy-isochorismate, pH 6.5) [Parsons 2003]
Function in Pseudomonas aeruginosa: physiological function (the enzyme is involved in phenazine biosynthesis. Phenazines are antimicrobial compounds that provide Pseudomonas with a competitive advantage in certain environments and may be partly responsible for the persistence of Pseudomonas infections) [Parsons 2003]; metabolism (the enzyme is involved in phenazine biosynthesis) [Mavrodi 2001]
Variants in Pseudomonas aeruginosa: D38A (inactive variant) [Parsons 2003]; K122A (lower activity than mutant enzyme) [Parsons 2003]
Subunits in Pseudomonas aeruginosa: dimer (2 * 23196, calculated from sequence) [Parsons 2003]; dimer (2 * 23478, crystallization, light scattering) [Parsons 2003]
Molecular weight in Pseudomonas aeruginosa: 23196 Da (2 * 23196, calculated from sequence) [Parsons 2003]; 23478 Da (2 * 23478, crystallization, light scattering) [Parsons 2003]; 49400 Da (crystallization, light scattering) [Parsons 2003]
Crystal structure in Pseudomonas aeruginosa: hanging drops by vapor diffusion method, 1.5 A crystal structure of native PhzD, and the 1.6 A structure of the inactive D38A variant in complex with isochorismate [Parsons 2003]
Purification in Pseudomonas aeruginosa: wild-type and mutant enzymes [Parsons 2003]
Names used in Pseudomonas aeruginosa: PhzD [Parsons 2003]

Protein in Pseudomonas fluorescens: phzD (Q51790) (strain 2-79) [Mavrodi 1998]
Natural substrates and products in Pseudomonas fluorescens: (5S,6S)-6-amino-5-[(1-carboxyethenyl)oxy]cyclohexa-1,3-diene-1-carboxylate + H2O -> (5S,6S)-6-amino-5-hydroxycyclohexa-1,3-diene-1-carboxylic acid + pyruvate (i.e. 2-amino-2-deoxy-isochorismate. The enzyme is involved in phenazine biosynthesis; product: i.e. trans-2,3-dihydro-3-hydroxyanthranilate) [Mavrodi 1998]
Function in Pseudomonas fluorescens: physiological function (involved in biosynthesis of phenazine-1-carboxylate) [Mavrodi 1998]
Subunits in Pseudomonas fluorescens: x * 23074, calculated from sequence [Mavrodi 1998]
Molecular weight in Pseudomonas fluorescens: 23074 Da (x * 23074, calculated from sequence) [Mavrodi 1998]

Protein in Pseudomonas chlororaphis: phzD (Q51521) [Pierson III 1995]
Expression in Pseudomonas chlororaphis: phzD is expressed as part of the phenazine biosynthetic operon [Pierson III 1995]
Variants in Pseudomonas chlororaphis: loss of PhzD in the phenazine biosynthetic operon expressed in Escherichia coli does not result in the loss of phenazine production. Escherichia coli pyridoxamine oxidases may complement phzD function [Pierson III 1995]
Names used in Pseudomonas chlororaphis: PhzD [Pierson III 1995]

Protein in Pseudomonas fluorescens Feb 79: phzD (Q51790) (strain 2-79) [Mavrodi 1998]
Natural substrates and products in Pseudomonas fluorescens Feb 79: (5S,6S)-6-amino-5-[(1-carboxyethenyl)oxy]cyclohexa-1,3-diene-1-carboxylate + H2O -> (5S,6S)-6-amino-5-hydroxycyclohexa-1,3-diene-1-carboxylic acid + pyruvate (i.e. 2-amino-2-deoxy-isochorismate. The enzyme is involved in phenazine biosynthesis; product: i.e. trans-2,3-dihydro-3-hydroxyanthranilate) [Mavrodi 1998]

References:
[Parsons 2003] Parsons, J.F.; Calabrese, K.; Eisenstein, E.; Ladner, J.E. Structure and mechanism of Pseudomonas aeruginosa PhzD, an isochorismatase from the phenazine biosynthetic pathway (2003), Biochemistry, 42, 5684-5693.
[Mavrodi 1998] Mavrodi, D.V.; Ksenzenko, V.N.; Bonsall, R.F.; Cook, R.J.; Boronin, A.M.; Thomashow, L.S. A seven-gene locus for synthesis of phenazine-1-carboxylic acid by Pseudomonas fluorescens 2-79 (1998), J. Bacteriol., 180, 2541-2548.
[Mavrodi 2001] Mavrodi, D.V.; Bonsall, R.F.; Delaney, S.M.; Soule, M.J.; Phillips, G.; Thomashow, L.S. Functional analysis of genes for biosynthesis of pyocyanin and phenazine-1-carboxamide from Pseudomonas aeruginosa PAO1 (2001), J. Bacteriol., 183, 6454-6465.
[Pierson III 1995] Pierson III, L.; Gaffney, T.; Lam, S.; Gong, F. Molecular analysis of genes encoding phenazine biosynthesis in the biological control bacterium Pseudomonas aureofaciens 30-84 (1995), FEMS Microbiol. Lett., 134, 299-307.